Cycloeucalenol
KEGG compound C02141

Properties:
- Formula: C30H50O
- Exact mass: 426.3862
- Mol weight: 426.72

Reactions:
- Cycloeucalenol <=> Obtusifoliol (R03775, EC 5.5.1.9)
- Cycloeucalenone + NADPH + H+ <=> Cycloeucalenol + NADP+ (R12399, EC 1.1.1.270)

Pathways:
- Steroid biosynthesis (map00100)
- Metabolic pathways (map01100)
- Biosynthesis of secondary metabolites (map01110)

Modules:
- Phytosterol biosynthesis, squalene 2,3-epoxide => campesterol/sitosterol (M00917)

Classification:
- Lipids > ST  Sterol lipids > ST01 Sterols > ST0110 Cycloartanols and derivatives

Cross-references:
- CAS: 469-39-6
- PubChem: 5220
- ChEBI: 16653
- LIPIDMAPS: LMST01100011
- KNApSAcK: C00007367
- NIKKAJI: J11.336K
